Propanoate metabolism ( Propanoate metabolism )
Source: INOH, through Pathway Commons. Organism: Homo sapiens.
These relations were computed from reaction records, so a cited paper may support only one of the underlying steps. Where INOH names a whole class, such as kinases, every member is listed, tested or not.

Relations between its molecules:
- Each of Propanoic acid, coenzyme A is consumed under control of ACSS2.
- Each of propionyl-CoA, carbon dioxide is consumed under control of PCCA, PCCB [PMID 6765947, 13752080, 16023992].
- Each of Propanoic acid, coenzyme A is used to produce adenosine 5'-monophosphate, propionyl-CoA.
- Each of propionyl-CoA, carbon dioxide is used to produce (S)-methylmalonyl-CoA [PMID 6765947, 13752080, 16023992].
- ACSS2 controls production of propionyl-CoA; adenosine 5'-monophosphate [PMID 10843999, 12623130].
- Each of PCCA, PCCB controls production of (S)-methylmalonyl-CoA [PMID 6765947, 13752080, 16023992].
- Propanoic acid reacts with coenzyme A.
- propionyl-CoA reacts with carbon dioxide [PMID 6765947, 13752080, 16023992].

Genes (3): ACSS2, PCCA, PCCB
Small molecules (6): (S)-methylmalonyl-CoA; Propanoic acid; adenosine 5'-monophosphate; carbon dioxide; coenzyme A; propionyl-CoA